BZ transport in Acinetobacter baumannii AYE
Subsystem of Curated model of A. baumannii AYE (BioModels MODEL2406250007), a genome-scale metabolic model of Acinetobacter baumannii AYE. It holds 1 reaction.

reaction | equation | compartment | EC | gene rule | PMID
Benzoate transport (diffusion) | Benzoate [extracellular space] => Benzoate [cytosol] | several | - | - | -